CYP7B1 (Homo sapiens): relations recorded in Comparative Toxicogenomics Database
Gene-to-gene relations here were derived automatically, often by joining two papers through a shared chemical. They need not mean that one gene acts on the other.

CYP7B1 catalyses a step that follows the step catalysed by CYP17A1 [PMID 10588945, 15562394, 15640159, 15666818, 15934942, 16030167 and 1 more]; CYP27A1 [PMID 8443234, 8496670, 9215552, 9660774, 10588945, 11408283 and 8 more]; HSD17B1 [PMID 10588945, 16054388]; HSD17B2 [PMID 10588945, 16054388]; HSD17B4 [PMID 10588945, 16054388]; STS [PMID 10588945, 16054388].
CYP7B1 controls consumption of 27-Hydroxycholesterol [PMID 10588945, 12029625]; dehydroepiandrosterone [PMID 10588945].
CYP7B1 has its expression controlled by INS [PMID 28628672]; NR1H3; NR1I2 [PMID 22790967]; SULT2B1 [PMID 27052460].
CYP7B1 is affected by 17beta-estradiol [PMID 16630558]; 17beta-hydroxy-5alpha-androstan-3-one [PMID 16630558]; 25-hydroxycholesterol [PMID 9603267, 27052460]; 3-isobutyl-1-methyl-7H-xanthine [PMID 28628672]; 4,4'-sulfonyldiphenol [PMID 28628672, 31601247]; Arsenic Trioxide [PMID 17530438, 26705709]; N(alpha)-methyl-L-tryptophan [PMID 31054353]; O-methyleugenol [PMID 32234424]; Octicizer [PMID 31724879]; S-(1,2-dichlorovinyl)-L-cysteine [PMID 35811015]; aflatoxin B1 [PMID 19770486, 27153756]; androstane-3,17-diol [PMID 16630558]; atazanavir sulfate [PMID 33819548]; benzo[a]pyrene [PMID 27901495, 35870112]; benzo[e]pyrene [PMID 30157460]; beta-naphthoflavone [PMID 22258563]; birabresib [PMID 35486664]; bisphenol A [PMID 28628672, 31601247]; bisphenol F [PMID 31601247]; calcitriol [PMID 26485663]; chenodeoxycholic acid [PMID 33819548]; cyclosporin A [PMID 33819548]; deoxycholic acid [PMID 33819548]; dexamethasone [PMID 28628672]; enilconazole [PMID 32201337].
CYP7B1 is affected by ethylparaben [PMID 37690743]; fulvestrant [PMID 31601247]; glycochenodeoxycholic acid [PMID 33819548]; glycocholic acid [PMID 33819548]; glycodeoxycholic acid [PMID 33819548]; guggulsterone [PMID 35523117]; indometacin [PMID 28628672]; ketoconazole [PMID 16819505]; lansoprazole [PMID 20060385]; lipopolysaccharide [PMID 28070326, 35811015]; methapyrilene [PMID 30157460]; nefazodone [PMID 33819548]; nickel atom [PMID 24768652, 25583101]; paracetamol [PMID 18544908, 29067470, 29246445, 33819548]; pesticide [PMID 20143881]; phenobarbital [PMID 22258563]; sodium arsenite [PMID 28589171]; sunitinib [PMID 31533062]; tartrazine [PMID 33819548]; triphenyl phosphate [PMID 31724879]; urethane [PMID 28818685].